Left side:
- (2E)-N-(nonanoyl)-2-dehydrotyrosine [(2E)-N-(nonanoyl)-2-dehydrotyrosine(1-)]: CHEBI:747708; formula C18H24NO4, charge -1
- ATP [ATP(4−)]: CHEBI:30616; formula C10H12N5O13P3, charge -4; SMILES Nc1ncnc2c1ncn2[C@@H]1O[C@H](COP(=O)([O-])OP(=O)([O-])OP(=O)([O-])[O-])[C@@H](O)[C@H]1O
Right side:
- (E)-octyltyrazolone: CHEBI:747662; formula C18H23NO3, charge 0
- AMP [adenosine 5'-monophosphate(2−)]: CHEBI:456215; formula C10H12N5O7P, charge -2; SMILES Nc1ncnc2c1ncn2[C@@H]1O[C@H](COP(=O)([O-])[O-])[C@@H](O)[C@H]1O
- diphosphate [diphosphate(3−)]: CHEBI:33019; formula HO7P2, charge -3; SMILES O=P([O-])([O-])OP(=O)([O-])O
Status: approved, chemically balanced.

Literature: PMID:34099916

These participants make up RHEA:88547: (2E)-N-(nonanoyl)-2-dehydrotyrosine + ATP = (E)-octyltyrazolone + AMP + diphosphate
Specific form of: a (2E)-N-acyl-2-dehydrotyrosine + ATP = an (E)-alkyltyrazolone + AMP + diphosphate (RHEA:88263)
